MNXR100397: GP1c (cho) exchange

Reaction: GP1c (MNXM13320) [side 1] = GP1c (MNXM13320) [side 2]
Mass and charge balanced. Transport between compartments.
Compounds:
- GP1c (MNXM13320; keggG:G00122)

The same reaction in each source database:
- BiGG EX_gp1c_cho_e (GP1c (cho) exchange): GP1c [model boundary] = GP1c [extracellular]
- BiGG GP1Cte_cho (Gp1c hs transport): GP1c [extracellular] = GP1c [cytosol]
- BiGG GP1Ctg_cho (Gp1c hs intracellular transport): GP1c [Golgi] = GP1c [cytosol]
